Pathway figure: Intracellular signaling pathways of EET’s
Paper: Possible role of Epoxyeicosatrienoic acid in prevention of oxidative stress mediated neuroinflammation in Parkinson disorders. Navya Lakkappa, et al. Med Hypotheses. ;93:161-165. PMC4985172, Fig. 2
Automatic matches of the figure's words to Homo sapiens gene names (unchecked): STAT3, EGF, SRC, TRPV4

Caption: Intracellular signaling pathways of EET’s. Epoxyeicosatrienoic acids exhibit both autocrine and paracrine signaling mechanism, and they are either directly released from the phospholipids stores or synthesized from the archidonic acids (AA) via a cytochrome P450 pathway. The actions of EET’s are mediated by various intracellular signaling pathways as shown in blue color bubbles, which get activated at specific conditions in different tissues. The activation of large-conductance Ca-activated K (BKCa) channels occurs through a Gαs protein coupled to the putative receptor or due to activation of transient receptor potential vanilloid type 1. The cAMP-PKA, phosphatidylinositol 3-kinase (PI3K)-Akt, mitogen activated protein kinase (MAPK) pathways produce response by activation of gene expression. Src and tyrosine kinase promote phosphorylation of specific proteins and promote various intracellular signalings such as mitognesis. The activation of PPRAαυ inhibits the NF-kappa B action via IKK, IκBα and also reduce the expression of the leukocyte adhesion proteins such as V-CAM, I-CAM and E-selectin. STAT3 tyrosine promotes phosphorylation and nuclear translocation which inhibits IL-10-mediated inflammatory signaling and gene expression. Heparin-binding EGF-like growth factor (HB-EGF) is the protein encoded by HBEGF gene. AA – archidonic acid, EET’s – Epoxyeicosatrienoic acids, sEH – soluble epoxide hydrolase, CYP2C – cytochrome p450 2C, CYP2J – cytochrome p450 2J, DHETs – dihydroxyeicosatrienoic acids, cPLA – phospholipase A.
